Predicted human protein complexes, hu.MAP 2.0, confidence level 5 of 5 (1 is the highest)

Complex 05933: SIPA1L3, GPATCH1, ZBTB49, ZNF140, DCAF13, SH2B2, DHX35, RIMS4, WDR83, USB1, EXO1
Complex 05940: NMNAT1, STAU1, PRKRA, STAU2
Complex 05941: PLRG1, LINS1
Complex 05944: SPATA24, SPICE1, CEP295, DCAF17, ACTA2, ZMAT3, CEP72, N4BP3
Complex 05945: ZYG11B, UBR1, MRM1
Complex 05948: GARIN1A, RAB2A, RAB4B, RAB7A, RAB14, RAB2B, RAP1B, ECI1
Complex 05952: FAM200C, ZNF507, AGTRAP, SCAMP1, DIAPH3, MEX3B, CRLF3, ENPP6, MEX3A
Complex 05953: CT45A8, APOM
Complex 05958: HNRNPA1L2, HSD17B10, AKR1B15, AKR1B10, LDHB, LDHA
Complex 05959: MAPKAPK2, LRRC57, MACIR
Complex 05960: LURAP1, GSTT1, MID1
Complex 05961: CHRAC1, POLE3, BAZ1A, POLE4, POLE2, POLE
Complex 05964: ACAD9, PDSS2, GSTT2, THEM4
Complex 05965: MB21D2, KCNJ6
Complex 05969: TIPRL, NUDT9, GLO1
Complex 05970: MAGEE1, EID2B, EID2, KERA, MCC
Complex 05973: SPINDOC, SPIN2B, CGGBP1, TOPORS, SPIN3, SPIN1, SPIN4, YRDC, PAX3, UBR7
Complex 05977: KCNAB3, KCNAB1, KCNAB2, TNNC2
Complex 05980: ZNF581, ZNF524, WDR70, SUB1, ADNP, VRK3, SP4
Complex 05983: MBLAC1, RNF217, H1-7
Complex 05986: RGPD5;RGPD6, DLGAP5, RGPD3, RGPD8, RCC1, NAV1
Complex 05993: ANGPTL7, BHLHE40, ADAMTS4, HIVEP2, HIVEP1, EGFLAM, RASSF3, ZNF704, FBXW11, CDC25B, CDC25A, MYO10, TFAP4, USP37, TRPV6, CDC34, BTRC, MLPH
Complex 05994: SEPSECS, CPPED1, CYB5D2, ABLIM1
Complex 05995: SOST, CSH2, LRP6, SCG5, GH1
Complex 05999: RELL1, RELL2, OXSR1, MGST2
Complex 06001: MICALL1, MICALL2, SYTL4, RAB8B, NARS2
Complex 06004: GPATCH11, PRKRIP1, SNRPA1, NACA2, MYH13, TGS1
Complex 06005: PCYOX1, ENTPD4, RRAGB, GABRE, BLVRA
Complex 06006: PCSK1N, MMP10, MMP3
Complex 06010: ANGPTL2, RAPGEF5, SYNE1, ANK3, FEZ1, ANK1, ANK2, CHL1, FPGS
Complex 06011: PDCD6IP, IDI1, NME1, NAXD, CA2
Complex 06013: C11orf68, GEMIN5, SZRD1, LARP6, STRAP, RIPK2
Complex 06014: RPS6KA3, DNAJC30, C8orf74, ZBTB7B, STMN3, FGFR1, MORN2, FGFR3, FGFR2, SNX22
Complex 06017: ZNF358, ZNF316, ZNF778, ZNF628, EFEMP1, ZNF460, ZNF136, LOXL1
Complex 06018: IGHMBP2, NELFCD, NELFB, NELFE, NELFA, APTX, BAD
Complex 06019: LENG1, CDC40, NCBP1, NCBP2, PHAX
Complex 06022: CTNNA3, CDH12, AXIN1, AMER1, CDH2, CDH4, CDH1, CDH3, APC
Complex 06025: SLC12A8, PRKCD, NGEF
Complex 06026: RANBP10, ZMYND19, CRIPTO, RANBP9, RMND5B, RMND5A, MKLN1, YPEL5, HTRA2, WDR26, ARMC8, GID4, MAEA, GID8
Complex 06028: C4orf46, ADCYAP1, KIF2B, SAV1